Mir181d (MGI:MGI:3709847)
Organism: Mus musculus
Type: Gene Ontology causal activity model

Annotated activities:
- Mir181d acts causally upstream of or within sensory perception of sound [PMID 23646144]
- Mir181d acts causally upstream of or within regulation of SMAD protein signal transduction [PMID 23390484]
- Mir181d acts causally upstream of or within cellular response to growth factor stimulus [PMID 20223197]
- Mir181d acts causally upstream of or within long-term synaptic potentiation [PMID 25858512]